Enzyme: tetrachlorobenzoquinone reductase
EC 1.1.1.404
Class: Oxidoreductases > Acting on the CH-OH group of donors > With NAD+ or NADP+ as acceptor
Systematic name: 2,3,5,6-tetrachlorohydroquinone:NAD+ oxidoreductase
Also called: pcpD (gene name); TCBQ reductase

Reaction
* 2,3,5,6-tetrachlorohydroquinone + NAD+ = 2,3,5,6-tetrachloro-1,4-benzoquinone + NADH + H+

Reactions in KEGG
* Tetrachlorohydroquinone + NAD+ <=> Chloranil + NADH + H+ (R11585)

Substrates
* 2,3,5,6-tetrachlorohydroquinone; NAD+

Products
* 2,3,5,6-tetrachloro-1,4-benzoquinone; NADH; H+

Pathways
* Chlorocyclohexane and chlorobenzene degradation (map00361)
* Metabolic pathways (map01100)
* Microbial metabolism in diverse environments (map01120)

Comment
* Contains FMN. The enzyme, characterized from the bacterium Sphingobium chlorophenolicum, participates in the degradation of pentachlorophenol.

Orthologs
* tetrachlorobenzoquinone reductase (pcpD, K21607)

History
* EC 1.1.1.404 created 2017

References
* Chen L and Yang J. Biochemical characterization of the tetrachlorobenzoquinone reductase involved in the biodegradation of pentachlorophenol. Int J Mol Sci 9:198-212 (2008) PMID:19325743
* Yadid I et al. Sequestration of a highly reactive intermediate in an evolving pathway for degradation of pentachlorophenol. Proc Natl Acad Sci U S A 110:E2182-90 (2013) PMID:23676275
